A compound

Properties
- Formula: C27H44O4
- Exact mass: 432.3240
- Mol weight: 432.63

Reactions
- 3beta-Hydroxy-5-cholestenoate + Oxygen + NADPH + H+ <=> this compound + NADP+ + H2O (R08727, EC 1.14.14.29)
- this compound + NAD+ <=> 7alpha-Hydroxy-3-oxo-4-cholestenoate + NADH + H+ (R08728, EC 1.1.1.181)

Pathways
- Primary bile acid biosynthesis (map00120)

Classification
- Lipids > ST  Sterol lipids > ST04 Bile acids and derivatives > ST0403 C27 bile acids, alcohols, and derivatives

This compound is 3beta,7alpha-Dihydroxy-5-cholestenoate.
KEGG compound C17335
Also called: 3beta,7alpha-Dihydroxy-5-cholesten-26-oic acid

Cross-references
- CAS: 115538-84-6
- PubChem: 96023696
- ChEBI: 81015
- J-GLOBAL: J676.104F
